Equation: 3-fumarylpyruvate + H2O = fumarate + pyruvate + H(+)
Left side:
- 3-fumarylpyruvate [3-fumarylpyruvate(2−)]: CHEBI:16854; formula C7H4O6, charge -2; SMILES O=C([O-])/C=C/C(=O)CC(=O)C(=O)[O-]
- H2O [water]: CHEBI:15377; formula H2O, charge 0; SMILES O
Right side:
- fumarate [fumarate(2−)]: CHEBI:29806; formula C4H2O4, charge -2; SMILES O=C([O-])/C=C/C(=O)[O-]
- pyruvate: CHEBI:15361; formula C3H3O3, charge -1; SMILES CC(=O)C(=O)[O-]
- H(+) [hydron]: CHEBI:15378; formula H, charge 1; SMILES [H+]
Reaction SMILES (left to right): O=C([O-])/C=C/C(=O)CC(=O)C(=O)[O-].[H]O[H]>>O=C([O-])/C=C/C(=O)[O-].CC(=O)C(=O)[O-].[H+]
Status: approved, chemically balanced.
Specific form of: a 3-acylpyruvate + H2O = a carboxylate + pyruvate + H(+) (RHEA:19009)

Enzymes curated in Swiss-Prot (7 proteins, 7 organisms):
- Homo sapiens (Human): FAHD1 (Q6P587; experimental; PMID:21878618)
- Ralstonia sp: nagK (O86042; experimental; PMID:11133965)
- Bos taurus (Bovine): FAHD1 (Q2HJ98; by similarity)
- Dictyostelium discoideum (Social amoeba): fahd1 (Q86I22; by similarity)
- Mus musculus (Mouse): Fahd1 (Q8R0F8; by similarity)
- Pongo abelii (Sumatran orangutan) (Pongo pygmaeus abelii): FAHD1 (Q5RDW0; by similarity)
- Rattus norvegicus (Rat): Fahd1 (Q6AYQ8; by similarity)

Literature: PMID:11133965, PMID:7400101, PMID:21878618

Enzyme classification: EC 3.7.1.20, 3-fumarylpyruvate hydrolase
Gene Ontology function: GO:0034545 fumarylpyruvate hydrolase activity
Cross-references: MetaCyc RXN-10445; KEGG R01085
Rhea entry RHEA:26168.
